[18F]FITM
Type: synthetic organic

Targets:
mGlu1 receptor [GRM1] (allosteric modulator, negative; pIC50 8.3; human; PMID 21470858)
mGlu1 receptor [Grm1] (allosteric modulator, negative; pKi 9.1; rat; PMID 21470858)